A drug

Properties
  Formula: C12H11ClN2O5S
  Exact mass: 330.0077
  Mol weight: 330.74

Efficacy
  Diuretic, Na-K-Cl cotransporter inhibitor

Diseases
  Hypertension

Targets
  SLC12A1 (NKCC2)
  SLC12A2 (NKCC1)

Metabolism
  Transporter: SLC22A6, SLC22A8, ABCC4

Class
  Cardiovascular agent
  DG01690  Sulfonamide diuretic
  DG01747  Furosemide type diuretic
  DG01748  Loop diuretic
  DG01747  Furosemide type diuretic
  Transporter substrate
  DG02920  ABCC4 substrate
  DG02859  SLC22A6 substrate
  DG02860  SLC22A8 substrate

Name of this drug: Furosemide (JP18/USP/INN)
KEGG drug D00331
Also called: Frusemide; Lasix (TN)

Products
  FUROSEMIDE (A-S Medication Solutions), FUROSEMIDE (A-S Medication Solutions), FUROSEMIDE (A-S Medication Solutions), FUROSEMIDE (A-S Medication Solutions), FUROSEMIDE (A-S Medication Solutions), FUROSEMIDE (A-S Medication Solutions), FUROSEMIDE (A-S Medication Solutions), FUROSEMIDE (A-S Medication Solutions), FUROSEMIDE (Accord Healthcare), FUROSEMIDE (Amneal Pharmaceuticals LLC), FUROSEMIDE (Aphena Pharma Solutions - Tennessee), FUROSEMIDE (Aphena Pharma Solutions - Tennessee), FUROSEMIDE (Aphena Pharma Solutions - Tennessee), FUROSEMIDE (Aphena Pharma Solutions - Tennessee), FUROSEMIDE (Aphena Pharma Solutions - Tennessee), FUROSEMIDE (Aphena Pharma Solutions - Tennessee), FUROSEMIDE (Aurobindo Pharma Limited), FUROSEMIDE (AvKARE), FUROSEMIDE (Avenacy), FUROSEMIDE (Baxter Healthcare Corporation), FUROSEMIDE (Bryant Ranch Prepack), FUROSEMIDE (Bryant Ranch Prepack), FUROSEMIDE (Bryant Ranch Prepack), FUROSEMIDE (Bryant Ranch Prepack), FUROSEMIDE (Bryant Ranch Prepack), FUROSEMIDE (Bryant Ranch Prepack), FUROSEMIDE (Bryant Ranch Prepack), FUROSEMIDE (Bryant Ranch Prepack), FUROSEMIDE (Bryant Ranch Prepack), FUROSEMIDE (Bryant Ranch Prepack), FUROSEMIDE (Bryant Ranch Prepack), FUROSEMIDE (Bryant Ranch Prepack), FUROSEMIDE (Bryant Ranch Prepack), FUROSEMIDE (Calvin Scott &), FUROSEMIDE (Calvin Scott &), FUROSEMIDE (Camber Pharmaceuticals), FUROSEMIDE (Cardinal Health 107), FUROSEMIDE (Cardinal Health 107), FUROSEMIDE (Chartwell RX), FUROSEMIDE (Civica), FUROSEMIDE (Coupler LLC), FUROSEMIDE (Coupler LLC), FUROSEMIDE (Coupler LLC), FUROSEMIDE (Coupler LLC), FUROSEMIDE (Devatis), FUROSEMIDE (Eugia US LLC), FUROSEMIDE (Gland Pharma Limited), FUROSEMIDE (Henry Schein), FUROSEMIDE (Henry Schein), FUROSEMIDE (Henry Schein), FUROSEMIDE (Heritage Pharmaceuticals Inc. d/b/a Avet Pharmaceuticals), FUROSEMIDE (Ipca Laboratories Limited), FUROSEMIDE (Leading Pharma), FUROSEMIDE (Lifestar Pharma LLC), FUROSEMIDE (Maiva Pharma Private Limited), FUROSEMIDE (Major Pharmaceuticals), FUROSEMIDE (Medical Purchasing Solutions), FUROSEMIDE (Medical Purchasing Solutions), FUROSEMIDE (Medical Purchasing Solutions), FUROSEMIDE (Medical Purchasing Solutions), FUROSEMIDE (Medical Purchasing Solutions), FUROSEMIDE (Medical Purchasing Solutions), FUROSEMIDE (Medical Purchasing Solutions), FUROSEMIDE (Meitheal Pharmaceuticals), FUROSEMIDE (NCS HealthCare of KY), FUROSEMIDE (NorthStar Rx LLC), FUROSEMIDE (Northwind Pharmaceuticals), FUROSEMIDE (Northwind Pharmaceuticals), FUROSEMIDE (Northwind Pharmaceuticals), FUROSEMIDE (NuCare Pharmaceuticals), FUROSEMIDE (NuCare Pharmaceuticals), FUROSEMIDE (NuCare Pharmaceuticals), FUROSEMIDE (NuCare Pharmaceuticals), FUROSEMIDE (NuCare Pharmaceuticals), FUROSEMIDE (NuCare Pharmaceuticals), FUROSEMIDE (NuCare Pharmaceuticals), FUROSEMIDE (NuCare Pharmaceuticals), FUROSEMIDE (NuCare Pharmaceuticals), FUROSEMIDE (PD-Rx Pharmaceuticals), FUROSEMIDE (PD-Rx Pharmaceuticals), FUROSEMIDE (PD-Rx Pharmaceuticals), FUROSEMIDE (PD-Rx Pharmaceuticals), FUROSEMIDE (PD-Rx Pharmaceuticals), FUROSEMIDE (PD-Rx Pharmaceuticals), FUROSEMIDE (PD-Rx Pharmaceuticals), FUROSEMIDE (Precision Dose), FUROSEMIDE (Precision Dose), FUROSEMIDE (Preferred Pharmaceuticals), FUROSEMIDE (Preferred Pharmaceuticals), FUROSEMIDE (Preferred Pharmaceuticals), FUROSEMIDE (Prefferred Pharmaceuticals), FUROSEMIDE (ProPharma Distribution), FUROSEMIDE (Proficient Rx LP), FUROSEMIDE (Proficient Rx LP), FUROSEMIDE (Proficient Rx LP), FUROSEMIDE (QPharma), FUROSEMIDE (REMEDYREPACK), FUROSEMIDE (REMEDYREPACK), FUROSEMIDE (REMEDYREPACK), FUROSEMIDE (REMEDYREPACK), FUROSEMIDE (REMEDYREPACK), FUROSEMIDE (REMEDYREPACK), FUROSEMIDE (RedPharm Drug), FUROSEMIDE (RedPharm Drug), FUROSEMIDE (Redpharm Drug), FUROSEMIDE (Redpharm Drug), FUROSEMIDE (Redpharm Drug), FUROSEMIDE (Rising Pharma Holdings), FUROSEMIDE (ST. MARY'S MEDICAL PARK PHARMACY), FUROSEMIDE (Sagent Pharmaceuticals), FUROSEMIDE (Sagent Pharmaceuticals), FUROSEMIDE (Solco Healthcare LLC), FUROSEMIDE (St. Mary's Medical Park Pharmacy)

Classification
  Anatomical Therapeutic Chemical (ATC) classification > C CARDIOVASCULAR SYSTEM > C03 DIURETICS > C03C HIGH-CEILING DIURETICS > C03CA Sulfonamides, plain > C03CA01 Furosemide
  USP drug classification > Cardiovascular Agents > Diuretics, Loop > Furosemide
  Therapeutic category of drugs in Japan > 2  Agents affecting individual organs > 21  Cardiovascular agents > 213  Diuretics > 2139  Others
  Drug groups > Cardiovascular agent > DG01690  Sulfonamide diuretic > DG01747  Furosemide type diuretic > DG00272  Furosemide
  Drug groups > Cardiovascular agent > DG01748  Loop diuretic > DG01747  Furosemide type diuretic > DG00272  Furosemide
  Drug groups > Transporter substrate > DG02920  ABCC4 substrate > DG00272  Furosemide
  Drug groups > Transporter substrate > DG02859  SLC22A6 substrate > DG00272  Furosemide
  Drug groups > Transporter substrate > DG02860  SLC22A8 substrate > DG00272  Furosemide
  Target-based classification of drugs > Transporters > Solute carrier family > SLC12 > SLC12A1 (NKCC2)
  Target-based classification of drugs > Transporters > Solute carrier family > SLC12 > SLC12A2 (NKCC1)
  Drugs listed in the Japanese Pharmacopoeia > Chemicals
  Drug metabolizing enzymes and transporters [br08309.html] > Drug transporters

Comment
  Loop diuretic
  Sulfonamide derivative
  Same as: C07017
  Therapeutic category: 2139
  ATC code: C03CA01
  Chemical structure group: DG00272
  Product (DG00272): D00331<JP/US>

Cross-references
  CAS: 54-31-9
  PubChem: 7847397
  PDB-CCD: FUN[PDBj]
  LigandBox: D00331
  NIKKAJI: J1.913E
